References for The γ-Secretase (γ-Secretase) Family (TC 9.B.47)

Sato, C., S. Takagi, T. Tomita, and T. Iwatsubo. (2008). The C-terminal PAL motif and transmembrane domain 9 of presenilin 1 are involved in the formation of the catalytic pore of the γ-secretase. J. Neurosci. 28: 6264-6271. 18550769
Takeo, K., N. Watanabe, T. Tomita, and T. Iwatsubo. (2012). Contribution of the γ-secretase subunits to the formation of catalytic pore of presenilin 1. J. Biol. Chem. [Epub: Ahead of Print] 22689582